Msh4 (MGI:MGI:1860077)
GO-CAM causal activity model. Organism: Mus musculus.

Annotated activities:
- Msh4 acts causally upstream of or within meiotic cell cycle [direct assay: PMID 10809667]
- Msh4 acts causally upstream of or within homologous chromosome pairing at meiosis (occurs in oocyte) [mutant phenotype: PMID 15467367]
- Msh4 acts causally upstream of or within spermatogenesis [mutant phenotype: PMID 10809667]
- Msh4 acts causally upstream of or within homologous chromosome pairing at meiosis [mutant phenotype: PMID 10809667]
- Msh4 acts causally upstream of or within ovarian follicle development [mutant phenotype: PMID 10809667]
- Msh4 acts causally upstream of or within female gamete generation [mutant phenotype: PMID 10809667]
- Msh4 acts causally upstream of or within homologous chromosome pairing at meiosis (occurs in spermatocyte) [mutant phenotype: PMID 15467367]
Other statements:
- Msh4 (located in condensed chromosome) [direct assay: PMID 10809667]
- Msh4 (located in condensed nuclear chromosome (part of oocyte)) [direct assay: PMID 22164254]
- Msh4 (located in condensed nuclear chromosome (part of spermatocyte)) [direct assay: PMID 18316482]
- Msh4 (located in nucleus) [direct assay: PMID 10809667]
- Msh4 (located in nucleus) [direct assay: PMID 30718482]
- Msh4 (located in recombination nodule) [direct assay: PMID 27760146]
- Msh4 (located in synaptonemal complex (part of spermatocyte; part of testis)) [direct assay: PMID 16260499]
- Msh4 (located in synaptonemal complex) [direct assay: PMID 16968740]